Candidate Homo sapiens genes, from OCR of the figure and alias matching: MT-ND3, CD36, MT-ND6, MT-ND2, MT-ND1, MT-ND4L, MT-ND4, MT-ND5

Caption: The functions of differential proteins in metabolic pathway. Identified differential proteins were searched according to KEGG, and the picture of metabolic pathways is drawn by Microsoft Visio. The function of increased proteins pathways and enzymes are marked in red in pathway, whereas the function of reduced proteins and enzymes are marked in green in pathway
Paper: Effects of two kinds of imidazolium-based ionic liquids on the characteristics of steroid-transformation Arthrobacter simplex. Yanbing Shen, et al. Microb Cell Fact. 2016;15:118. PMC4930596, F6
Pathway figure: The functions of differential proteins in metabolic pathway
